# NKF4 family
Class: enzyme

Members:
PDLIM1 interacting kinase 1 like: PDIK1L (PDLIM1 interacting kinase 1 like)
serine/threonine kinase 35: STK35 (serine/threonine kinase 35)